a 1-hydroxy-3-oxo steroid + A = a steroid 1,3-dione + AH2
Rhea reaction RHEA:65856

Participants:
- a 1-hydroxy-3-oxo steroid [1-hydroxy-3-oxo steroid]: CHEBI:157752; formula C19H29O2R, charge 0; SMILES *C1CCC2C3CCC4CC(=O)CC(O)C4(C)C3CCC12C
- A [hydrogen acceptor]: CHEBI:13193; formula R, charge 0; SMILES *
- a steroid 1,3-dione [steroid 1,3-dione]: CHEBI:157751; formula C19H27O2R, charge 0; SMILES *C1CCC2C3CCC4CC(=O)CC(=O)C4(C)C3CCC12C
- AH2 [hydrogen donor]: CHEBI:17499; formula H2R, charge 0; SMILES [H]*[H]
Reaction SMILES (left to right): *C1CCC2C3CCC4CC(=O)CC(O)C4(C)C3CCC12C.*>>*C1CCC2C3CCC4CC(=O)CC(=O)C4(C)C3CCC12C.[H]*[H]
Status: approved, chemically balanced.
Cross-references: MetaCyc RXN-21499
Comment: RHEA:65856 part of RHEA:65848
General form of 2 reaction(s):
- 1,17beta-dihydroxyandrostan-3-one + A = 17beta-hydroxyandrostan-1,3-dione + AH2 (RHEA:65872)
- 1-hydroxy-5alpha-androstan-3,17-dione + A = 5alpha-androstan-1,3,17-trione + AH2 (RHEA:65880)

Literature: PMID:26872041
